Caption: Strains show high phenotypic variability despite high genomic and metabolic pathway conservations. Starch and sucrose metabolism map: boxes represent reactions while circles represent compounds. Core reactions are colored blue, variable reactions are colored orange or yellow; compounds present in PM plates are filled with gray. Red circles around compounds highlight those compounds for which at least one strain has an AV difference with another strain equal or higher than 2 AV.
Paper: Variable Carbon Source Utilization, Stress Resistance, and Virulence Profiles Among Listeria monocytogenes Strains Responsible for Listeriosis Outbreaks in Switzerland. Francis Muchaamba, et al. Front Microbiol. 2019;10:957. PMC6510287, FIGURE 7
Pathway figure: Strains show high phenotypic variability despite high genomic and metabolic pathway conservations
